ROMERO_SOM1_DN
Arabidopsis thaliana, PlantGSEA

SOM1-down (TableS4 PubmedID:18545680)

Viruses adapt to their hosts by evading defense mechanisms and taking over cellular metabolism for their own benefit. Alterations in cell metabolism as well as side-effects of antiviral responses contribute to symptoms development and virulence. Sometimes, a virus may spill over from its usual host species into a novel one, where usually will fail to successfully infect and further transmit to new host. However, in some cases, the virus transmits and persists after fixing beneficial mutations that allow for a better exploitation of the new host. This situation would represent a case for a new emerging virus. Here we report results from an evolution experiment in which a plant virus was allowed to infect and evolve on a na?ve host. After 17 serial passages, the viral genome has accumulated only five changes, three of which were non-synonymous. An amino acid substitution in the viral VPg protein was responsible for the appearance of symptoms, whereas one substitution in the viral P3 protein the epistatically contributed to exacerbate severity. DNA microarray analyses show that the evolved and ancestral viruses affect the global patterns of host gene expression in radically different ways. A major difference is that genes involved in stress and pathogen response are not activated upon infection with the evolved virus, suggesting that selection has favored viral strategies to escape from host defenses

Authors: Liming Lai and Xijin Ge
Collection: Literature

Genes (463):
CRLK2, AT3G60420, AT3G14200, DME, AAP5, MLP43, AT1G17500, TWD1, AT5G64820, SAG101, AT3G08670, BIP2, AT3G16700, RALFL33, AT4G28550, AT2G28080, RIPK, CESA6, AT1G68410, AT1G31130, MES11, PAP10, AT5G36290, AT5G53830, AT5G17210,
AT1G62790, AT1G03370, AT1G53530, ACS, AT3G10915, AT3G56880, PMEPCRF, SIRANBP, CPK32, AT3G22620, AT1G28350, MKS1, NAK, AT5G19240, TIR, AT5G13610, DPE1, AT3G18410, AT2G20720, AT1G33930, AT3G07380, AT1G48700, LPAT2, AT3G23660, NRAMP2,
FLA13, MUR1, ARFA1F, AT5G59450, AT1G26270, AT5G57070, AT4G18950, RR5, AT3G53370, MYB73, AT5G54850, AT5G63370, SHD, AT4G22160, BBX29, GATL7, HB34, AT2G47410, J2, AT5G65440, FC1, AT5G47420, AT1G34420, SWEET17, AT3G59080,
AT3G43240, ARA4, AT2G34355, AT2G38580, AT2G40270, AT2G34300, 5PTASE13, MTO3, ERD15, ROF1, AT1G73200, STT3B, AOS, PIA1, EXLA2, AT1G76550, AT3G59880, AT5G02450, AT3G14840, AT3G07090, AT1G64610, AT3G50800, ENGase85A, AT5G64850, NADK1,
AT4G15660, AT4G38700, AT5G18340, AT2G32380, AT1G75860, CID10, AT3G07568, AT1G33070, AT4G15700, LACS1, AT1G25375, AT4G11680, AT4G02200, AT1G68400, AT1G07520, AT5G14700, ACA10, AT1G03740, AT2G26190, FLS2, IQD23, COX19-2, ATJ1, AT3G09830, AT2G46150,
AT5G54860, AtkdsA1, FBA4, VPS2.1, AT1G22250, PPCK1, AT1G63220, AT4G19520, IAR4, EXO70E2, BAM2, AT2G39580, AT1G15140, OVA4, AT5G50370, emb1974, ATG18B, AT1G52720, AT5G61560, AT4G15690, DOF1, AT3G60990, PTI1-4, PUB39, AT5G66650,
AT4G20830, AT1G74440, NHL2, AT5G66530, AT1G32975, sks5, AT4G22580, AT3G44630, AT2G16900, AT4G39830, AT3G07460, AT1G65490, AT5G03990, CML42, AT3G26020, AT5G38290, AT5G40910, AT1G28400, DOG1, AT3G58600, AT5G44575, ABCB19, AGP20, AT5G51620, AT4G15670,
SNRK2.4, AT3G09490, MPK3, PSK2, AT1G09580, MEKK3, OPCL1, AT2G38640, AAC1, NAC062, AT1G72910, RGP1, AT5G19230, CRT1b, CAM9, PYR6, OPT1, NIG, SYP121, ATM, p24beta2, PUMP1, NUDX1, NDL3, BSK6,
CAD1, AT5G57710, AT4G35110, RABG3A, RAB11c, AT5G03120, AT5G44060, AT5G62570, AT2G46140, AT1G14010, GSTF8, MKK4, DGK5, AT5G55450, EXPA10, ABP1, AT3G62370, AT1G24575, ACS6, AT1G69900, PAP1, AT3G47380, AT4G30660, MLP34, GAE6,
BRI1, MIOX2, AT3G21140, AT1G61100, Kin3, AT5G03380, SUT2, AT3G27230, BZIP53, HDG1, RPT2b, AT3G52100, TH9, RALFL22, KEA6, AT5G41800, AT3G06760, AT5G58990, AT5G66675, AT3G10820, AT5G65920, NDB2, AT1G53210, AHP5, SHV3,
XTH4, CIPK9, NSP1, AT3G07470, AT2G23200, AT4G37240, AT5G57000, AT1G72920, AT3G57120, AT2G45290, MKK9, RBP47B, AR781, ENODL17, ARAC5, AT3G49720, AT1G27350, AT1G72180, AT5G18500, AT5G55050, AT3G60320, PDIL2-3, NRPB9B, GCL1, AT1G72240,
MAP70-1, AGP16, AT3G59310, AT1G53430, CSLA03, PORB, AT1G56345, AFH1, ACA1, AT4G24380, AT1G66940, SPL1, SCL13, TET10, AT5G25170, MYB77, AT1G48610, AT1G11800, AT5G19250, AT4G15450, AT1G67190, AT1G11050, ARF1, AT4G33060, AT1G69030,
LCR68, AT5G48540, AT3G52800, MEE4, AT1G55535, AT2G40800, ALA1, AT1G19550, AT5G16730, AT3G48640, AT5G48970, AT3G60410, AT4G24160, AT4G00880, AT1G67950, LRP1, AT5G22050, AT1G03590, AACT1, AT1G21370, MKK5, CYS1, GRIK1, HIS4, CNX1,
CYP76C5, AT5G19340, VAG2, AT5G62350, LNG2, AT3G02880, RALFL31, BIP1, AT3G46600, GSTU13, PARVUS, AT5G47330, AT2G34510, BBX32, PGIP1, LYM2, RLK, AT5G03030, LTP3, AT5G41100, AT1G12990, ABCB23, AT1G54410, SIB2, UMAMIT30,
AT2G38870, SWAP70, AT5G09240, AGP40, EDA39, PSK5, TCP3, AT3G15980, hemf2, SEC22, AlaAT1, AT1G67860, WUS, AT1G19660, AT4G02410, AT3G15710, AT5G50460, CPK5, MAKR2, AT5G61660, AT3G08990, AT5G20080, AT1G55450, WRKY33, FRUCT5,
AT1G06000, ARFC1, ATCRT1, AT1G67865, AT2G30120, TET8, AT1G02660, AT3G58930, MEKK1, EDS1, AT1G76360, ATR2, CAM5, AT5G06750, AT1G23130, AT5G44860, AT5G54100, AT5G11250, ZIP5, AT5G54720, AT3G07580, AT2G19160, IQD18, AT4G26400, RHF1A,
AT5G60570, AT3G53490, AT5G11970, REP, AT5G44680, AUL1, CSLC04, RABA2c, AT5G46710, RHA3B, FLA9, XXT5, AAP2, AT5G18600, AT1G24265, EIP9, ERF13, RBP-DR1, HMA2, ELC-Like, AT3G27470, PGSIP7, CCH, AT3G27930, PYL4,
MGP4, ACA2, ACA.l, AT4G25030, EXO70B1, PDIL1-3, AT3G53810, AT5G22730, PME1, ITN1, ACT1, AT2G21520, THE1, AT3G17430, XLG2, AT5G44710, ADC2, AT1G57610, MUB1, AT5G08660, CRK41, EP1, AT1G70790, AT4G26810, COBL5,
AT4G08170, AT3G27200, AT3G16760, AT3G57730, EP3, VPS60.1, AT2G22420, SAR1B, CYP707A3, APC3, SAUL1, PDIL1-1, GAE1
